Acrolein
Danio rerio, Comparative Toxicogenomics Database, MeSH D000171

Acrolein results in increased activity of protein:
- trpa1a (PMID 29048608)

Effects on cell and tissue processes:
- 2-(1,3-dimethyl-2,6-dioxo-1,2,3,6-tetrahydro-7H-purin-7-yl)-N-(4-isopropylphenyl)acetamide inhibits the reaction [Acrolein affects swimming behavior] (PMID 29048608)
- Acrolein affects swimming behavior (PMID 29048608)
